Carbohydrate degradation in Kluyveromyces lactis (strain ATCC 8585 / CBS 2359 / DSM 70799 / NBRC 1267 / NRRL Y-1140 / WM37) (Yeast) (Candida sphaerica)

Class: Carbohydrate degradation

Member: Cytosolic neutral trehalase, gene NTH1 (KLLA0E17325g), UniProt P49381, EC 3.2.1.28
  alpha,alpha-trehalose + H2O = alpha-D-glucose + beta-D-glucose [RHEA:32675] PMID:9075620
  Cofactors: Ca(2+)
  Location: Cytoplasm
  Function: Hydrolyzes intracellular trehalose to glucose (Probable). The disaccharide trehalose serves as a storage molecule for energy and carbohydrates that is mobilized during nutrient stress (PubMed:9075620).
  Evidence for the pathway: curator inference
